agaropentaose (cpd23876) in ModelSEED biochemistry

formula C30H48O24, charge 0, mass 792.0; SMILES OC[C@H]1O[C@@H](O[C@H]2[C@H]3OC[C@@H]2O[C@@H](O[C@H]2[C@@H](O)[C@@H](CO)O[C@@H](O[C@H]4[C@H]5OC[C@@H]4O[C@@H](O[C@@H]4[C@@H](O)[C@H](O)O[C@H](CO)[C@@H]4O)[C@H]5O)[C@@H]2O)[C@H]3O)[C@H](O)[C@@H](O)[C@H]1O; InChIKey YKYIBFHYGKNHKT-XNHDDFGWSA-N

MetaCyc CPD-13439

Formed in:
- H2O [inside] + ATP [inside] + agaropentaose [outside] => ADP [inside] + Phosphate [inside] + H+ [inside] + agaropentaose [inside] (rxn18536, EC 3.6.3.18)
- H2O + neoagarohexaose <=> 3,6-anhydro-alpha-L-galactopyranose + agaropentaose (rxn22898, EC 3.2.1.159)